flavangenol
Homo sapiens, Comparative Toxicogenomics Database, MeSH C504746

Effects on cell and tissue processes:
- flavangenol inhibits the reaction [[Palmitic Acid results in increased triglyceride metabolic process] which results in increased abundance of Triglycerides], in Liver, Hep G2 Cells (PMID 22227333)
